Fluoren-9-one + Oxygen + 2 NADPH <=> 3,4-Dihydroxy-3,4-dihydro-9-fluorenone + 2 NADP+
KEGG reaction R05436

## Equation
Fluoren-9-one + Oxygen + 2 NADPH <=> 3,4-Dihydroxy-3,4-dihydro-9-fluorenone + 2 NADP+

## Compounds
  NADPH (C00005, C21H30N7O17P3)
  NADP+ (C00006, C21H29N7O17P3)
  Oxygen (C00007, O2)
  Fluoren-9-one (C06712, C13H8O)
  3,4-Dihydroxy-3,4-dihydro-9-fluorenone (C07722, C13H10O3)

## Substrate-product pairs
  NADPH / NADP+ (RC00001)
  Fluoren-9-one / 3,4-Dihydroxy-3,4-dihydro-9-fluorenone (RC00098)

## Pathways
  Polycyclic aromatic hydrocarbon degradation (map00624)
  Microbial metabolism in diverse environments (map01120)

## Enzymes
  (EC 1.14.12.-)

## Comment
  9-fluorenone dioxygenase
  NADH (see R05435)
